One subsystem of Recon3D, a genome-scale metabolic model of Homo sapiens: 1560 reactions (part 1 of 2).

Boundary reactions, extracellular space, both ways: 5alpha-Dihydrotestosterone; 5alpha-Dihydrotestosterone sulfate; 5-Formyltetrahydrofolate; 5-Hydroxy-L-tryptophan; 5-Methyltetrahydrofolate; Pentaglutamyl folate (THF); Haxglutamyl folate (DHF); 6 beta hydroxy testosterone; 10-formyltetrahydrofolate-[Glu](5); 10-formyltetrahydrofolate-[Glu](6); 10-formyltetrahydrofolate-[Glu](7); Fatty acid 11-cis-retinol; 13-cis-retinoyl glucuronide; 2,4 dihydroxy nitrophenol; 25-Hydroxyvitamin D3; 2 Hydroxybutyrate; 2-Methylcitrate; 3,4-Dihydroxy-L-phenylalanine; 3',5'-Cyclic GMP; 4-Hydroxyphenylacetate; 4-Methylpentanal; Heptaglutamyl folate (DHF); Heptaglutamyl folate (THF); Fatty acid 9-cis-retinol; Acetone; Type IIIA glycolipid; 3',8'-LD1; ADP; Etiocholan-3alpha-ol-17-one 3-glucuronide; Beta-Alanine; D-Alanine; Aldstrn c; Andrstrn c; Androsterone glucuronide; Antipyrene c; (+)-alpha-Pinene; Arachidic acid; Alpha-Tocopherol; Alpha-Tocotrienol; (R)-3-Hydroxybutanoate; Bilirubin beta-diglucuronide; Biocyt c; Beta-Tocopherol; Beta-Carotene; (-)-trans-carveol; Choline; Cholate c; Chtn c; Clupanodonic acid; Coumarin; 2H-1-Benzopyran-2-one; Creatine cytosol; Ceramide 1-phosphate; L-Carnitine; Corticosterone; Cervonic acid, C22:6 n-3; Chondroitin sulfate C (GalNAc6S-GlcA) proteoglycan; Chondroitin sulfate E (GalNAc4,6diS-GlcA) proteoglycan; Hydrogen cyanide; Diacylglycerol (homo sapiens); Docosa-4,7,10,13,16-pentaenoic acid (n-6); Dehydroascorbate; Dehydroepiandrosterone sulfate; 7,8-Dihydrofolate; Digalactosylceramidesulfate; Dihomo-gamma-linolenic acid (n-6); Dmantipyrine c; 2,6 dimethylheptanoyl carnitine; Dopamine; 8,9 epxoy aflatoxin B1; Ebastine c; Eicosatetranoic acid; 17beta-estradiol 3-glucosiduronic acid; IV3-a-Neu5Ac,III4-a-Fuc-Lc4Cer; Ley glycolipid; (Gal)4 (Glc)1 (GlcNAc)3 (LFuc)3 (Cer)1; Leb glycolipid; Lacto-N-fucopentaosyl III ceramide; Fucosyl galactosylgloboside (homo sapiens); L-Fucose; Gal-GlcNAc-Gal globoside (homo sapiens); (Gal)4 (Glc)1 (GlcNAc)2 (LFuc)1 (Cer)1; GD1c (homo sapiens); GDP; 5 L Glutamyl L alanine; (S)-Glycerate; GP1c alpha (homo sapiens); GQ1balpha (homo sapiens); Guanosine; GT1a (homo sapiens); Oxidized glutathione; Hyaluronan; Hyaluronan biosynthesis, precursor 1; Umbelliferone; 7-Hydroxy-2H-1-Benzopyran-2-one; Hexadecenoate (n-C16:1); Hexacosanoate n C260; L-Homoserine; Heparan sulfate proteoglycan; Hydroxylated taxol; I c; IMP; Keratan sulfate I; Keratan sulfate II (core 4-linked); D-Lactate; L Cystine; Leukotriene B4(1-); Leukotriene C4 ER; Leukotriene D4 ER; Leukotriene E4 cytosol; Limnen c; Lipoate; Linoleic acid (all cis C18:2) n-6; Alpha-Linolenic acid, C18:3, n-3; Lysophosphatidylcholine (homo sapiens); Methanol; 3-mercaptolactate-cysteine disulfide; Methylglyoxal; Nicotinamide adenine dinucleotide; Nicotinamide adenine dinucleotide phosphate; Nifedipine c; Naphthalene; Norepinephrine; 9-O-Acetylated GD3 (homo sapiens); 9-O-Acetylated GT3 (homo sapiens); Octadecanoate (n-C18:0); Octadecenoate (n-C18:1); Octanoate (n-C8:0); Naphthalene epoxide; Oxalate; 1-alkyl 2-acteylglycerol 3-phosphocholine (homo sapiens); Phosphatidylcholine (homo sapiens); Perillyl alcohol; Alpha-N-Phenylacetyl-L-glutamine; Phylloquinone; Phytanic acid; Prostaglandin D2; Prostaglandin E2; Prostaglandin F2alpha; Phosphatidylserine (homo sapiens); Fatty acid retinol; All-trans-Retinol; R total 2 position; R total 3 position; De-Fuc form of PA6; Sarcosine; Sphingosylphosphorylcholine (homo sapiens); Sphinganine 1 phosphate; Stearidonic acid C18:4, n-3; Triacylglycerol (homo sapiens); Paclitaxel; Taurocholic acid.
Boundary reactions, extracellular space, both ways: Thiocyanate; Taurochenodeoxycholate; Tetracosapentaenoic acid, n-3; Tetracosapentaenoic acid, n-6; Thiamin monophosphate; Thymine; Triiodothyronine; Triiodothyronine sulfate; Testosterone 3-glucosiduronic acid; Tststerones c; Tetradecanoate (n-C14:0); Tyramine O-sulfate; Tyr-194 of apo-glycogenin protein (primer for glycogen synthesis); UDP; Calciol; (+)-Vitamin D3; Omega hydroxy dodecanoate (n-C12:0); Omega hydroxy hexadecanoate (n-C16:0); Omega hydroxy tetradecanoate (n-C14:0); 7-alpha,25-Dihydroxycholesterol; 7-alpha,27-Dihydroxycholesterol; 4-Aminobutanal; N-Acetyl-D-mannosamine; 2-Amino-4-hydroxy-6-(erythro-1,2,3-trihydroxypropyl)dihydropteridine triphosphate; DGMP; DGTP; Dihydroxyacetone; Dihydroxyacetone phosphate; DTTP; Isomaltose; Hydrosulfide; Dihydroneopterin; 3-Keto-beta-D-galactose; 3-Ketolactose; Gamma-Glutamyl-beta-cyanoalanine; GM2-pool; Orotate; UDPglucose; Sulfite; 3-oxodocosanoyl-CoA(4-); Spermine monoaldehyde; Spermidine dialdehyde; Spermidine monoaldehyde 1; Beta-casomorphin; Beta-casomorphin (1-6); Neocasomorphin (1-5); Prostaglandin H2; L-Citrulline; Chitobiose; Chenodeoxycholate; Taurolithocholate; Tauroursodeoxycholate; Lithocholate; 2-[(4R)-4-[(1S,2S,5R,7R,10R,11S,14R,15R)-2,15-dimethyl-5-(sulfonatooxy)tetracyclo[8.7.0.0^{2,7}.0^{11,15}]heptadecan-14-yl]pentanamido]ethane-1-sulfonate; Prostaglandin A2; Prostaglandin-b1; Prostaglandin-b2; Prostaglandin C1(1-); Prostaglandin-c2; Prostaglandin E3; Prostaglandin-g2; Arachidyl coenzyme A; Coenzyme A; Apelin (1-12); Maltoheptaose; Maltononaose; Cyanate; 3 UMP; Kinetensin; Ile-Ala-Arg-Arg-His-Pro-Tyr-Phe-Leu; Neuromedin N; Kinetensin 1-3; N-acetyl-seryl-aspartate; Nitryl chloride; Gama-CEHC-glucuronide; CDPethanolamine; Alpha-CEHC-glucuronide; 3'-carboxy-alpha-chromanol; 3-Hydroxyhexadecenoylcarnitine; 3-Hydroxy-Isovaleryl Carnitine; 3-Hydroxy Trans7,10-Hexadecadienoyl Carnitine; Decenoyl Carnitine; Decanoyl Carnitine; Sebacoyl carnitine; decanedioyl carnitin; Dodecanedioyl Carnitine; Malonyl Carnitine; Succinyl carnitine; Glutaryl Carnitine; Hexanoyl Carnitine; Octanoyl carnitine; Decadienoyl Carnitine; Behenate, Docosanoate; Docosanedioicacid; Decanoate (n-C10:0); Deoxycholate; Beta glucan-taurodeoxycholic acid complex; Glycylsarcosine; Guar gum-taurocholic acid complex; Leucylglycine; Leucylleucine; Pectins; Pectin-glycocholate complex; Pectin-taurocholic acid complex; Psyllium; Psillium-glycocholic acid complex; Psyllium-taurocholic acid complex; S-Sulfo-L-cysteine; Pantetheine 4'-phosphate; Pantetheine; Ubiquinol-10; Trans 4 Hydroxy L proline; Beta-glucans; L-Carnosine; Beta glucan-glycocholate complex; Creatinine; L-Cystathionine; DCMP; 3-(4-Hydroxyphenyl)pyruvate; D-Glyceraldehyde; 3-Methyl-2-oxobutanoate; (S)-3-Methyl-2-oxopentanoate; S-Adenosyl-L-homocysteine; 5-Amino-1-(5-Phospho-D-ribosyl)imidazole-4-carboxamide; Anthranilate; Isocitrate; L-Iduronate; L Kynurenine; Quinolinate; Xanthosine 5'-phosphate; 3-Phospho-D-glycerate; 3 Hydroxyanthranilate; Glycerol 3-phosphate; D-Glycerate 2-phosphate; O Acetylcarnitine; Propionyl-carnitine; Linoelaidyl carnitine; Octadecenoyl carnitine; L-Palmitoylcarnitine; 3 Methylthiopropionate C4H7O2S; 8,9-EET; 5,6-Dihydrothymine; 5,6-dihydrouracil; 5-Hydroperoxy-6-trans-8,11,14-cis-eicosatetraenoate; Acetyl-Threonine; 2-Hydroxyadipic Acid; S-Adenosyl-L-methionine; 15-Hydroperoxyeicosatetraenoic acid; 15-Keto-Prostaglandin F2A; 21-Hydroxypregnenolone; 3-Hydroxy-2-methylpropanoate; 3-Methylhistidine; 19-Hydroxyandrost-4-Ene-3,17-Dione.
Boundary reactions, extracellular space, both ways: O-Arachidonoyl Ethanolamine; (S)-2-Aminobutanoate; N-Acetylmethionine; 13(S)-HPODE(1-); Prostaglandin J2; Lipoxin A4(1-); 1-Eicosatrienoylglycerophosphocholine (Delta 11, 14, 17); 14,15-EET; 5beta-cholestane-3alpha,7alpha,12alpha,24S,25-pentol; 3-O-methyldopa; 1-Eicosenoylglycerophosphocholine (Delta 11) ,Sn1-Lpc (20:1); 1-Eicosapentenoylglycerophosphocholine (Delta 5, 8, 11, 14, 17), Sn1-Lpc (20:5); 1-Docosahexenoylglycerophosphocholine (Delta 4, 7, 10, 13, 16, 19), Sn1-Lpc (22:6); 1-Lignocericylglycerophosphocholine (24:0), Lysopc A C24; Cis,Cis-11,14-Eicosadienoic Acid; Androsterone Sulfate; 15(S)-HEPE; Lysopc A C26:1 (Delta 5); 1-Palmitoylglycerophosphocholine; 1-Myristoylglycerophosphoethanolamine (C14:0 Pe); 1-Pentadecanoylglycerophosphoethanolamine (C15:0 Pe); 1-Hexadecenoylglycerophosphoethanolamine (C16:1 Pe, Delta 9); 1-Eicosatrienoylglycerophosphoethanolamine (Delta 11, 14, 17), Lpe (20:3); 1-Docosahexenoylglyceroethanolamine (Delta 4, 7, 10, 13, 16, 19), Lpe (22:6); Leukotriene B5; Docosahexaenoyl Ethanolamide; Elaidic carnitine; Methylmalonate; Hexadecanediocacid; Homogentisate; W-carboxy leukotriene B4; 2-Linoleoylglycerophosphoethanolamine; 1-Arachidonoyl-Sn-Glycero-3-Phosphoethanolamine; Pentadecanoyl Thanolamide (C15:0); Linoleoyl Ethanolamide; Linoleyl carnitine; L-pipecolic acid; piperidine-2-carboxylic acid; 1-Palmitoylglycerophosphoethanolamine; 1-Stearoylglycerophosphoethanolamine; Palmitoylethanolamide; 5alpha-Cholest-7-en-3beta-ol; 1-Linoleoylglycerol; Sebacicacid; Sm (D18:0/24:1), Sphingomyelin; 1-Stearoylglycerol; R Mevalonate; Sm (D18:1/14:0), Sphingomyelin; Sm (D18:1/15:0), Sphingomyelin; 1-Palmitoylglycerophosphoinositol; 1-Stearoylglycerophosphoinositol; Sm (D18:1/16:0), Sphingomyelin; 2-Linoleoylglycerophosphocholine; 2-Oleoylglycerophosphocholine; 2-Palmitoylglycerophosphocholine; 1-Arachidonoyl-Glycero-3-Phosphocholine; Sm (D18:1/18:1), Sphingomyelin; Sm (D18:1/20:0), Sphingomyelin; Sm (D18:1/21:0), Sphingomyelin; Sm (D18:1/22:0), Sphingomyelin; Sm (D18:1/22:1), Sphingomyelin; Suberic acid; Cia-5,8, Tetradecadienoic Acid; L-Threonate; Tetradecanoyl carnitine; Thromboxane B2 cytosol; W-hydroxyl arachidonic acid; 1-Vaccenoyl-Cholesterol, Cholesterol-Ester (18:1, Delta 11); 1-Linoleoyl-Cholesterol, Cholesterol-Ester (18:2, Delta 9, 12); Cholesteryl Arachidonate, Cholesterol-Ester (20:4, Delta 5,8,11,14); Acetylhomoserine; Phenylacetylglycine; 3-Methoxytyramine; Allantoin; Glycerol 2-phosphate; Glycolate; Oxaloacetate; Phenyllactate; Tetradecenoate (n-C14:1); Alanyl-Arginyl-Cysteine; N-Acetylleucine; Alanyl-Arginyl-Glycine; Phenylacetylglycine; Benzoate; Alanyl-Glycyl-Lysine; P-Cresol; P-Cresol Sulfate; Histidyl-Arginyl-Serine; Histidyl-Cystyl-Cysteine; Alanyl-Histidyl-Alanine; Histidyl-Glutamate; Histidyl-Glutamyl-Glutamine; Histidyl-Lysyl-Alanine; Histidyl-Lysyl-Glutamate; 16alpha-Hydroxyestrone; Arginyl-Alanyl-Alanine; All-trans-Retinal; 1 Methylnicotinamide; L-Prolinylglycine; 6,7-Dihydrobiopterin; Histidyl-Lysyl-Threonine; Histidyl-Lysyl-Valine; Histidyl-Methionyl-Glutamine; Histidyl-Phenylalanyl-Arginine; Histidyl-Prolyl-Lysine; Histidyl-Tryptophanyl-Histidine; Isoleucyl-Arginyl-Isoleucine; Arginyl-Alanine-Phenylalanine; Isolecyl-Aspartate; Isolecyl-Prolyl-Lysine; Prolyl-Lysyl-Proline; Prolyl-Phenylalanine; Arginyl-Alanyl-Threonine; Prolyl-Prolyl-Arginine; Prolyl-Prolyl-Proline; Leucyl-Asparaginyl-Aspartate; Leucyl-Aspartyl-Lysine; Prolyl-Tryptophanyl-Lysine; Prolyl-Valyl-Glutamine; Leucyl-Leucyl-Tryptophan; Arginyl-Arginine; Leucyl-Prolyl-Arginine; Leucyl-Seryl-Tryptophan; Seryl-Lysyl-Histidine; Threonyl-Glutaminyl-Tyrosine; Threonyl-Phenylalanyl-Arginine; Threonyl-Seryl-Arginine; Leucyl-Tryptophan; Threonyl-Threonyl-Arginine; Leucyl-Valine; Threonyl-Tyrosyl-Methionine; Lysyl-Arginyl-Leucine; Arginyl-Arginyl-Lysine; Lysyl-Cysteinyl-Histidine; Lysyl-Glutaminyl-Phenylalanine; Lysyl-Tryptophanyl-Arginine; Lysyl-Valyl-Phenylalanine; Tryptophanyl-Arginyl-Alanine; Tryptophanyl-Glutaminyl-Glutamine; Tryptophanyl-Glutamyl-Glycine; Tryptophanyl-Glutamyl-Proline; Tryptophanyl-Glycyl-Leucine; Tryptophanyl-Glycyl-Phenylalanine; Tryptophanyl-Isoleucyl-Lysine; Tryptophanyl-Isoleucyl-Tryptophan; Tryptophanyl-Leucyl-Valine; Methionyl-Glutaminyl-Tyrosine; Methionyl-Phenylalanyl-Arginine; Phenylalanyl-Asparaginyl-Methionine; Phenylalanyl-Aspartate; Phenylalanyl-Leucyl-Aspartate.
Boundary reactions, extracellular space, both ways: Phenylalanyl-Leucyl-Histidine; Tryptophanyl-Lysine; Tryptophanyl-Methionyl-Valine; Tryptophanyl-Tyrosyl-Glutamine; Phenylalanyl-Lysyl-Proline; Phenylalanyl-Phenylalaninyl-Threonine; Phenylalanyl-Prolyl-Arginine; Tryptophanyl-Tyrosyl-Tyrosine; Phenylalanyl-Seryl-Tryptophan; Tyrosyl-Arginyl-Serine; Arginyl-Cystinyl-Glycine; Tyrosyl-Cysteinyl-Threonine; Tyrosyl-Leucyl-Arginine; Tyrosyl-Phenylalanyl-Tyrosine; Tyrosyl-Threonine; Tyrosyl-Tryptophanyl-Phenylalanine; Tyrosyl-Tyrosine; Tyrosyl-Valyl-Methionine; Valyl-Arginyl-Glycine; Valyl-Histidyl-Asparagine; Valyl-Phenylalanyl-Arginine; Valyl-Prolyl-Tryptophan; Valyl-Seryl-Arginine; Phenylalanyl-Tyrosinyl-Glutamine; Phenylalanyl-Tyrosinyl-Lysine; Prolyl-Arginyl-Cysteine; Prolyl-Asparaginyl-Cysteine; Prolyl-Glutaminyl-Proline; Prolyl-Histidine; Prolyl-Histidyl-Tyrosine; Arginyl-Glutamyl-Proline; Arginyl-Glycyl-Glycine; Arginyl-Phenylalanine-Arginine; Arginyl-Prolyl-Methionine; Arginyl-Prolyl-Threonine; Argtyrval; Arginyl-Valyl-Cysteine; Arginyl-Valyl-Tryptophan; Asparaginyl-Asparaginyl-Arginine; Asparaginyl-Cysteinyl-Cysteine; Asparaginyl-Phenylalanyl-Aspartate; Asparaginyl-Phenylalanyl-Cysteine; Asparaginyl-Tyrosyl-Threonine; Aspartyl-Glutamate; Aspartyl-Glutamyl-Proline; Aspartyl-Histidyl-Cysteine; Aspartyl-Valyl-Asparagine; Cystyl-Seryl-Methionine; Cystyl-Tyrosyl-Asparagine; Glutaminyl-Asparaginyl-Glutamine; Hexanoate (n-C6:0); Glutaminyl-Histidyl-Lysine; Glutaminyl-Prolyl-Glutamate; Glutaminyl-Arginyl-Leucine; Glutaminyl-Asparaginyl-Leucine; Glutamyl-Threonyl-Lysine; Glutamyl-Tryptophanyl-Alanine; Glycyl-Histidyl-Asparagine; Glycyl-Lysyl-Cysteine; Glycyl-Lysyl-Phenylalanine; Core4 g; Core5 g; Glycyl-Valyl-Histidine; DsT antigen g; F1alpha; D Galactosamine; GlcNAc-alpha-1,4-Core 1; Menaquinone 7; N-Acetyl-D-galactosamine; N-Acetylneuraminate; Phosphocreatine; Cis-aconitate(3-); (1Z)-prop-1-ene-1,2,3-tricarboxylat; O-methylhippurate; Acetoacetate; Adenosine; L-Aspartate; Butyrate (n-C4:0); Deoxyinosine; Fe2+; Iron (Fe3+); D-Galactose; L-Glutamate; Glycine betaine; Glycylleucine; H2O; Inosine; Potassium; L-Lactate; L-Leucine; L-Lysine; L-Malate; Nitrite; O2; Ornithine; Phosphate; Riboflavin; Succinate; Thymidine; Urea; Uridine; Phosphorylase-limit dextrin (glycogenin-1,6{4[1,4-Glc], 4[1,4-Glc]}); 3alpha,7alpha-Dihydroxy-5beta-cholestanate; (R)-Pantothenate; Glycine; L-Cysteine; L-Threonine; L-Glutamine; 3alpha,7alpha,12alpha-Trihydroxy-5beta-cholestanoate; L-Phenylalanine; L-Tyrosine; L-Arginine; Formate; Nicotinate; Indole 3 acetate; Ammonium; Acetate; Menaquinone 8; 7alpha-Hydroxycholest-4-en-3-one; Deoxyribose; D-Fructose; Glycerol; Maltotriose; D-Mannose; Putrescine; D-Ribose; Spermidine; Pyridoxine; Pyridoxal; Pyridoxamine; L-Arabinose; D-Glucosamine; Pyruvate; Trehalose; 4-Aminobutanoate; Biotin; Adenine; Ethanol; Acetaldehyde; Taurine; Tyramine; 3-Hydroxy-Adipate; Ethylmalonic Acid; Lanosterol; Hexanoyl-Glycine; Suberyl-Glycine; 4-Hydroxy-Butyrate; 3-Methoxy-4-hydroxymandelate; 3-methylcrotonoylglycine; 7Z,10Z-Hexadecadienoic Acid; (Z,Z,Z)-7,10,13-Hexadecatrienoic Acid.
Boundary reactions, extracellular space, both ways: Trans,Cis,Cis-2,11,14-Eicosatrienoic Acid; Isovalerylglycine; Dehydroepiandrosterone; 3alpha-Hydroxy-5beta-androstan-17-one; 5alpha-androstane-3,17-dione; 5alpha-androstane-3alpha,17beta-diol; Estrone cytosol; 2-Methoxyestrone; 2-Methoxyestradiol-17beta; 11docrtsl c; Agmatine; Prgnlone c; 17alpha-Hydroxypregnenolone; 5alpha-Pregnane-3,20-dione; Pregnenolone sulfate; 17Alpha-Hydroxypregnenolone Sulfate; 24-Hydroxycholesterol; 25-Hydroxycholesterol; Cholesterol sulfate; 3-Iodo-L-tyrosine; Trans 4 Hydroxycinnamate; 3,5-Diiodo-L-tyrosine; 13-cis-retinoate; 18 hydroxy arachidonic acid; 2,5-dihydroxybenzoate; Vanil-Lactate; 18R-HEPE; 5,15-DiHETE; 15-deoxy-prostaglandin J2; 11-dehydrothromboxane B2; Tryptamine cytosol; 4-hydroxy-2-nonenal; Picolinic acid; pyridine-2-carboxylic acid; N8-Acetylspermidine; 5-methoxytryptophol; (-)-Salsolinol; Coproporphyrin I; Coproporphyrin Iii; Porphobilinogen; (R)-Propane-1,2-diol; Dopamine 4-O-Sulphate; Malonic dialdehyde; 2-Hydroxy-Isovalerate; 4-S-Glutathionyl-5,6-Dihydroxyindoline; Trans-Hexadec-2-enoyl carnitine; Imidazole-4-acetate; 5-hydroxytryptophol; 5,10-Methylenetetrahydrofolate; 5-S-glutathionyl-dopamine; 6,7-dihydroxy-1,2,3,4-tetrahydroisoquinoline; Protoporphyrin; Aminoacetone; 1,2-dehydrosalsolinol; 7,8-Dihydrobiopterin; Pristanic acid; 12,13-hydroxyoctadec-9(Z)-enoate; GD3 (homo sapiens); 9,10-hydroxyoctadec-12(Z)-enoate; Ganglioside GM3 (homo sapiens); 2-Methyl-3-Hydroxy-Butyrate; 5-Amino-2-oxopentanoate; D-Arginine; Intermediate Density Lipoprotein; Low Density Lipoprotein; High Density Lipoprotein; ApoB100; 2-Methyl-3-Hydroxy-Valerate; Phosphatidylinositol (homo sapiens); 12S-HHT; Galactosyl glucosyl ceramide; GA1 (homo sapiens); GT1b (homo sapiens); 3-Methyl-Glutaconate; CMP-N-acetylneuraminate; GD2 (homo sapiens); 3-Methyl-Glutarate; 12-Dehydrocholic acid; 12-Oxodeoxycholic acid; 12oxo-3alpha,7alpha-Dihydroxy-5beta-cholan-24-oic acid; 3-Dehydrocholic acid; 3oxo-7alpha,12alpha-Dihydroxy-5beta-cholan-24-oic acid; 3-dehydro-Lithocholate; 7-Dehydrochenodeoxycholic acid; 7oxo-3alpha-hydroxy-5beta-cholan-24-oic acid; Cholic acid-24glucuronide, CA-24G; Cholic acid 3-sulfate; Chenodeoxycholic acid-24glucuronide, CDCA-24G; Coprostanol; Deoxycholic acid 3-sulfate; Hyodeoxycholic acid-24glucuronide, HDCA-24G; Hyodeoxycholic acid-6glucuronide, HDCA-6G; Isochenodeoxycholic acid; 3beta,7alpha-Dihydroxy-5beta-cholanic acid; Lithocholic acid-3glucuronide, CDCA-3G; Taurocholic acid 3-sulfate; Taurodeoxycholic acid 3-sulfate; Taurohyocholic acid; N-(3alpha,6alpha,7alpha-Trihydroxy-5beta-cholan-24-oyl)taurine; Tauroursodeoxycholic acid 3-sulfate; ({[(mannosyl),(phosphoethanolaminyl)]-dimannosyl},{phosphoethanolaminyl})-mannosyl-glucosaminyl-acylphosphatidylinositol-Protein (M4B); Nicotinamide adenine dinucleotide - reduced; D-Glucose; 3''-hydroxy-lovastatin acid form; 3'-S-hydroxy-pravastatin; 13-O-desmethyl tacrolimus, 13-DMT or M-I; 13,15-O-didesmethyl tacrolimus; 1-hydroxy S-ibuprofen-glucuronide; 2-hydroxy-atorvastatin-acyl-glucuronide; 2-hydroxy S-ibuprofen-glucuronide; 31-DMT or M-II, 31-O-desmethyl tacrolimus; 3',5'-dihydrodiol-simvastatin-lactone form; 3-hydroxy R-ibuprofen; 3-hydroxy-acetaminophen; 4-hydroxy-atorvastatin-acid / para-hydroxy-atorvastatin acid; 4-OH-midazolam-glucuronide; 3-keto-5,6,-dihydroxy-pravastatin; 5-hydroxy-fluvastatin; 6-epipravastatin; Lovastatin lactone form; Acetaminophen-mercapturate-conjugate/N-acetyl-cysteine-acetaminophen; Acid metabolite of nifedipine; Oxypurinol; Pitavastatin-M3; 6'-beta-hydroxy-methyl-simvastatin-acid form; 6-hydroxy-fluvastatin; 7-alpha-OH-gliclazide; 7-beta-OH-gliclazide; 7-hydroxy-3-alpha-iso-pravastatin; Acetaminophen-glutathione-conjugate; AM19 (cyclosporine); Pravastatin; Pravastatin glucuronide; Simvastatin lactone form; Simvastatin dihydroxy acid form; Sulphate-conjugate-acetaminophen; Tacrolimus; Threo-isomer of fluvastain; Torasemide; Torasemide-M1; Torasemide-M3; AM1AL (cyclosporine); AM1c4N9 (cyclosporine); AM1c-glucuronide (cyclosporine); AM1 (cyclosporine); Triol metabolite of pravastatin; AM4N (cyclosporine); AM9 (cyclosporine); Atorvastatin-acid; R-carboxy ibuprofen; Cerivastatin; Cerivastatin-M24; Cyclosporine; Dehydro-gliclazide; Desacyl dehydro-pravastatin; 31-O-Desmethyl,19-Hydroxy,37, 39-Epoxy-tacrolimus; Fluvastatin.
Boundary reactions, extracellular space, both ways: Des-isopropyl-dihydro-fluvastatin-tetranor-glucuronide; Glucuronide-conjugate of 3-methoxy-acetaminophen; Gliclazide; Glucuronide-thiomethyl-acetaminophen conjugate; Ibuprofen-R; Ibuprofen acyl glucuronide; 3'-hydroxy-iso-delta-4',5'-hydroxy acid form of lovastatin; Losartan-E3174/ losartan-M6; Losartan; Losartan-M1; Caproic Acid; 1-alpha,25-Dihydroxyvitamin D2; 1,2-Diacylglycerol-Chylomicron-Pool; Fatty-Acid-Chylomicron-Pool; Monoacylglycerol-Chylomicron-Pool; Retinyl Palmitate; Fatty-Acid-VLDL-Pool; 1-Acylglycerol-VLDL-Pool; 11Z,14Z-Eicosadienoic Acid; Glycophosphatidylinositol (GPI) signal sequence (C-terminal peptide); 2-keto-3-deoxy-D-glycero-D-galactononic acid; M3Gacpail Prot Heparan Sulfate; Dolichol, human liver homolog; 13Z-Octadecenoic Acid; 7Z-Octadecenoic Acid; 7Z-Tetradecenoic Acid; 12Z,15Z,18Z,21Z-Tetracosatetraenoic Acid; 13Z,16Z,19Z-Docosatrienoic Acid; 7Z-Hexadecenoic Acid; 9Z-Eicosenoic Acid; 9Z-Heptadecenoic Acid; 11Z-Docosenoic Acid; Heneicosanoic Acid; 5Z,8Z,11Z-Eicosatrienoic Acid; 5Z-Tetradecenoic Acid; Nefa-Blood-Pool-In; Nonanoate; Heptylic Acid; Valeric Acid; 5-L-Gamma-Glutamyl Amino Acid; Carbonic acid; (GlcNAc)7 (Man)3 (Asn)1; DITP(4-); Maltoheptaose; Maltohexaose; Itaconate; 4-Pyridoxate; 5alpha-Dihydrotestosterone glucuronide; Pentaglutamyl folate (DHF); 5homeprazole c; 10-Formyltetrahydrofolate; 1 acyl phosphoglycerol; 24R,25-Dihyoxyvitamin D2; 24R,25-Dihydroxyvitamin D3; 25-Hydroxyvitamin D2; 3,4-Dihydroxyphenylethyleneglycol; L-3-Amino-isobutanoate; D-3-Amino-isobutanoate; 3-Methylimidazoleacetic acid; 4hdebrisoquine c; 4mtolbutamide c; 4-Nitrophenol; 4-Nitrophenyl sulfate; Hexaglutamyl folate (THF); L Arabinitol; Type IIIAb; Acetylcholine; Sialyl (1,3) sialyl (2,6) galactosylgloboside (homo sapiens); Sialyl (2,3) sialyl (2,6) galactosylgloboside (homo sapiens); Disialyl galactosylgloboside (homo sapiens); VI3NeuAc-nLc6Cer; ADPribose 2'-phosphate; Adrenic acid; Adrenaline; Aflatoxin c; 1-alkyl 2-lysoglycerol 3-phosphocholine; AMP; Alpha-Pinene-oxide; 20alpha-Hydroxyprogesterone; Aquacob(III)alamin; Arachidonic acid; L-Ascorbate; D-Aspartate; ATP; Bilirubin monoglucuronide; Bilirubin cytosol; CAMP; Chsterol c; CMP; Carbon monoxide; Crtsl c; Chondroitin sulfate A (GalNAc4S-GlcA) proteoglycan; Chondroitin sulfate B / dermatan sulfate (IdoA2S-GalNAc4S) proteoglycan; Chondroitin sulfate D (GlcNAc6S-GlcA2S) proteoglycan; Debrisoquine c; Chenodeoxyglycocholate; Dopamine 3-O-sulfate; Hydroxylated ebastine; Elaidic acid; Estradiol c; 16-Glucuronide-estriol; Estrone 3-glucosiduronic acid; Estrone 3-sulfate; III3Fuc-nLc6Cer; Lea glycolipid; (Gal)2 (GalNAc)1 (Glc)1 (GlcNAc)1 (LFuc)2 (Cer)1; IV3-a-NeuAc,III3-a-Fuc-nLc4Cer; V3Fuc,III3Fuc-nLc6Cer; (Gal)3 (Glc)1 (GlcNAc)2 (LFuc)3 (Cer)1; (Gal)3 (Glc)1 (GlcNAc)1 (LFuc)2 (Cer)1; (Gal)3 (Glc)1 (GlcNAc)1 (LFuc)1 (Cer)1; (Gal)6 (Glc)1 (GlcNAc)3 (LFuc)2 (Cer)1; Gal-Gal-Gal-Gal-Gal-Glc-Cer (homo sapiens); Globoside (homo sapiens); Glycocholate; GD1beta (homo sapiens); Glycogen, structure 2 (glycogenin-1,6-{7[1,4-Glc], 4[1,4-Glc]}); Glycogen, structure 4 (glycogenin-1,6-{2[1,4-Glc], [1,4-Glc]}); Glycogen, structure 5 (glycogenin-2[1,4-Glc]); GMP; GP1c (homo sapiens); GQ1b (homo sapiens); Reduced glutathione; GTP; Hydrogen peroxide; Bicarbonate; Hexadecanoate (n-C16:0); 4,17 dihydroxy estradiol; Histamine extracellular; Heptadecanoate C170; IDP; Myo-Inositol; Keratan sulfate I, degradation product 1; Keratan sulfate II (core 2-linked); Leukotriene A4 cytosol; Leukotriene F4 cytosol; Lignoceric acid; Linoelaidic acid (all trans C18:2); Gamma-linolenic acid; Monoacylglycerol 2 (homo sapiens); N-Acetyl-beta-D-glucosaminyl-1,2-alpha-D-mannosyl-1,3-(N-acetyl-beta-D-glucosaminyl-1,2-alpha-D-mannosyl-1,6)-(N-acetyl-beta-D-glucosaminyl-1,4)-beta-D-mannosyl-1,4-N-acetyl-beta-D-glucosaminyl-R; Nicotinamide; Nitric oxide; Sulfate derivative of norepinephrine; Nervonic acid; Superoxide anion; Omeprazole c; Phosphatidylethanolamine (homo sapiens); Peptidyl-L-lysine; Phosphatidylglycerol (homo sapiens).

Subsystem: Extracellular exchange